Reaction: CMP-3-deoxy-D-manno-octulosonate + 2,3,2'3'-Tetrakis(3-hydroxytetradecanoyl)-D-glucosaminyl-1,6-beta-D-glucosamine 1,4'-bisphosphate <-> CMP + 3-Deoxy-D-manno-octulosonyl-lipid IV(A) (SABIO-RK)
Pathways: Lipopolysaccharide biosynthesis; Metabolic pathways
KEGG Reaction: R04658